1-Linoleoyl-L-Phosphatidate (cpd36620) in ModelSEED biochemistry

formula C22H36O8PR, charge -2; SMILES *C(=O)O[C@H](COC(=O)CCCCCCC/C=C\C/C=C\CCCCC)COP(=O)([O-])[O-]

Synonyms: a 1-linoleoyl 2-acyl-sn-glycerol 3-phosphate; a 1-linoleoyl-2-acyl-sn-glycerol 3-phosphate

MetaCyc 1-Linoleoyl-2-Acyl-Glycerol-P, 1-Linoleoyl-L-Phosphatidate

Formed in:
- O2 + 2 H+ + 2 Reduced-ferredoxins + 1-Oleoyl-L-Phosphatidate <=> 2 H2O + 2 Oxidized-ferredoxins + 1-Linoleoyl-L-Phosphatidate (rxn48066)
Consumed in:
- O2 + 2 H+ + 2 Reduced-ferredoxins + 1-Linoleoyl-L-Phosphatidate <=> 2 H2O + 2 Oxidized-ferredoxins + 1-gamma-Linolenoyl-L-Phosphatidate (rxn45620)
- O2 + 2 H+ + 2 Reduced-ferredoxins + 1-Linoleoyl-L-Phosphatidate <=> 2 H2O + 2 Oxidized-ferredoxins + 1-Alpha-Linolenoyl-L-Phosphatidate (rxn46656)